MGC142792 protein (gene MGC142792, UniProt A4FV50, BMDBP02535)

Organism: Bos taurus
Type: enzyme
General function: Involved in protein binding
Specific function: Adapter protein in a cytoplasmic complex linking beta-integrins to the actin cytoskeleton, bridges the complex to cell surface receptor tyrosine kinases and growth factor receptors.

Associated metabolites:
Zinc